A lipid-related gene of Homo sapiens (LIPID MAPS Proteome Database).

Summary: Polyspecific organic cation transporters in the liver, kidney, intestine, and other organs are critical for elimination of many endogenous small organic cations as well as a wide array of drugs and environmental toxins. The encoded protein is a plasma integral membrane protein which functions both as an organic cation transporter and as a sodium-dependent high affinity carnitine transporter. The encoded protein is involved in the active cellular uptake of carnitine. Mutations in this gene are the cause of systemic primary carnitine deficiency (CDSP), an autosomal recessive disorder manifested early in life by hypoketotic hypoglycemia and acute metabolic decompensation, and later in life by skeletal myopathy or cardiomyopathy. [provided by RefSeq, Jul 2008]
Disease: Systemic primary carnitine deficiency (CDSP) [MIM
Function: Sodium-ion dependent, high affinity carnitine transporter. Involved in the active cellular uptake of carnitine. Transports one sodium ion with one molecule of carnitine. Also transports organic cations such as tetraethylammonium (TEA) without the involvement of sodium. Also relative uptake activity ratio of carnitine to TEA is 11.3.
Similarity: Belongs to the major facilitator (TC 2.A.1) superfamily. Organic cation transporter (TC 2.A.1.19) family.
Subcellular Location: Membrane ; Multi-pass membrane protein .
Subunit: Interacts with PDZK1.
Tissue Specificity: Strongly expressed in kidney, skeletal muscle, heart and placenta. Highly expressed in intestinal cell types affected by Crohn disease, including epithelial cells. Expressed in CD68 macrophage and CD43 T-cells but not in CD20 B-cells.
Reactome pathways: Organic cation/anion/zwitterion transport; Organic cation transport; SLC-mediated transmembrane transport; Transport of glucose and other sugars, bile salts and organic acids, metal ions and amine compounds
GO function: antibiotic transporter activity (IEA); ATP binding (IEA); carnitine transmembrane transporter activity (IDA); drug transmembrane transporter activity (IC); PDZ domain binding (IPI); quaternary ammonium group transmembrane transporter activity (IDA); symporter activity (IEA)
GO process: carnitine transmembrane transport (IDA); carnitine transport (IDA); drug transmembrane transport (IC); drug transport (IC); positive regulation of intestinal epithelial structure maintenance (IMP); quaternary ammonium group transport (IDA); quorum sensing involved in interaction with host (IMP); sodium-dependent organic cation transport (IDA); sodium ion transport (IEA); transmembrane transport (TAS)
GO component: apical plasma membrane (IDA); basolateral plasma membrane (IEA); brush border membrane (IDA); extracellular vesicular exosome (IDA); integral component of membrane (IEA); plasma membrane (IC)
Domains: General substrate transporter; Major facilitator superfamily domain; Organic cation transport protein; Sugar transporter, conserved site

Together, these records describe SLC22A5, solute carrier family 22 (organic cation/carnitine transporter), member 5 (Homo sapiens).